MNXR199666: reaction in the MetaNetX namespace

Reaction: FADH2 (MNXM1105762) + 3 H(+) (MNXM1) + O2 (MNXM735438) + chloride (MNXM735978) + (+)-premalbrancheamide (MNXM748060) = FAD (MNXM1364149) + (+)-malbrancheamide B (MNXM748066) + 2 H2O (WATER)
Mass and charge balanced.
Compounds:
- FADH2 (MNXM1105762; chebi:58307), C27H33N9O15P2, charge -2, SMILES CC1=CC2=C(C=C1C)N(C[C@H](O)[C@H](O)[C@H](O)COP(=O)([O-])OP(=O)([O-])OC[C@H]1O[C@@H](N3C=NC4=C3N=CN=C4N)[C@H](O)[C@@H]1O)C1=C(N2)C(=O)NC(=O)N1
- H(+) (MNXM1; mnx:PROTON), H, charge 1, SMILES [H+]
- O2 (MNXM735438; chebi:15379), O2, charge 0, SMILES O=O
- chloride (MNXM735978; chebi:17996), Cl, charge -1, SMILES [Cl-]
- (+)-premalbrancheamide (MNXM748060; chebi:145658), C21H26N3O, charge 1, SMILES CC1(C)C2=C(C[C@@]34C[NH+]5CCC[C@]5(C[C@@H]13)C(=O)N4)C1=CC=CC=C1N2
- FAD (MNXM1364149; chebi:57692), C27H33N9O15P2, charge 0, SMILES CC1=CC2=C(C=C1C)N(C[C@H](O)[C@H](O)[C@H](O)COP(=O)(O)OP(=O)(O)OC[C@H]1O[C@@H](N3C=NC4=C3N=CN=C4N)[C@H](O)[C@@H]1O)C1=NC(=O)NC(=O)C1=N2
- (+)-malbrancheamide B (MNXM748066; chebi:145677), C21H25ClN3O, charge 1, SMILES CC1(C)C2=C(C[C@@]34C[NH+]5CCC[C@]5(C[C@@H]13)C(=O)N4)C1=CC=C(Cl)C=C1N2
- H2O (WATER; mnx:WATER), H2O, charge 0, SMILES [H]O[H]
EC numbers: 1.14.19

The same reaction in each source database:
- MetaCyc RXN-22943: chloride + (+)-premalbrancheamide + FADH2 + dioxygen => (+)-malbrancheamide B + FAD + 2 H2O
